Vehicle Emissions (part 1 of 8)
Mus musculus, Comparative Toxicogenomics Database, MeSH D001335

Vehicle Emissions results in decreased methylation of gene:
- a, A2m, A4galt, Aamdc, Aasdhppt, Aatf, Abca15, Abca17, Abca2, Abcb6, Abcd2, Abcd4, Abcg1, Abcg4, Abhd1, Abhd10, Abhd13, Abhd17a, Abhd2, Abhd5, Abi3bp, Abo, Abr, Abra, Abraxas2, Abtb3, Acaa2, Acacb, Acad10, Acad9, Acadsb, Acap2, Acap3, Acat2, Soat2, Ace, Acer3, Ackr4, Acnat1, Aco1, Acot10, Acot11, Acot12, Acot2, Acot9, Acp1, Acp2, Acp7, Acsl5, Acsm3, Acta2, Actg1, Actg2, Actn1, Actn2, Actn3, Actr2, Actr8, Actrt3, Acvrl1, Adad1, Adam11, Adam12, Adam19, Adam22, Adam28, Adam34, Adam9, Adamts16, Adamts20, Adamts7, Adamtsl2, Adar, Adat1, Adcy1, Adcy4, Adcyap1, Adcyap1r1, Add2, Adgrb2, Adgrf1, Adgrf3, Adgrg6, Adgrl2, Adgrl4, Adh7, Adipoq, Adora3, Adprhl1, Adra1b, Adra2c, Aebp2, Aen, Afap1, Aff3, Afg1l, Afg2a, Agap3, Aggf1, Agk, Ago1, Agpat4, Agpat5, Agrn, Agtr2, Agxt, Ahcyl2, Ahi1, Akap7, Akap8, Akna, Akp3, Akr1a1, Akr1b8, Akr1c18, Akr1c20, Akr1c6, Akr1e1, Alb, Alcam, Aldh18a1, Aldh1b1, Aldh2, Aldh3b1, Aldh4a1, Aldh5a1, Aldh6a1, Aldob, Alg13, Alg2, Alk, Alkbh2, Alox15, Alox8, Aloxe3, Alx3, Amacr, Amdhd1, Amelx, Amer3, Amn, Ampd2, Amph, Amy1, Anapc2, Anapc4, Angel1, Angel2, Angptl1, Ank2, Ankle2 (PMID 25560391)
- Ankmy1, Ankrd10, Ankrd12, Ankrd2, Ankrd33, Ankrd37, Ankrd42, Ankrd55, Ankzf1, Anln, Ano1, Ano9, Antxr1, Antxr2, Anxa10, Ap1b1, Ap2m1, Ap3s1, Ap4m1, Apbb2, Apeh, Apex2, Aph1a, Aph1b, Apoa1, Apoa4, Apob, Apoc3, Apol9b, Apom, Appbp2, Aqp11, Aqp2, Aqp9, Arap3, Areg, Arfgap1, Arglu1, Arhgap1, Arhgap20, Arhgap28, Arhgap33, Arhgap35, Arhgap39, Arhgap45, Arhgef2, Arhgef3, Arhgef39, Arid1a, Arih2, Arl2, Arl4a, Arl6ip1, Arl6ip6, Arl8b, Armc10, Armcx2, Dcph1, Arnt, Arpc1b, Arrdc4, Arsj, Art2b, Arvcf, Arxes1, Arxes2, Asb17, Asb18, Asb6, Ascc1, Asf1a, Asgr1, Ash1l, Asic3, Aspdh, Aspg, Aspm, Aspn, Aspscr1, Ass1, Astn1, Asxl2, Atad5, Atf1, Atf3, Atf7, Atg12, Atg16l1, Atg2a, Atg3, Atg7, Atosa, Atp11b, Atp1a1, Atp1a2, Atp1b1, Atp1b3, Atp2b4, Atp5mc3, Atp5mk, Atp5pf, Atp6v0a1, Atp6v0a4, Atp6v0d1, Atp6v0e2, Atp6v1e2, Atp7b, Atp8a1, Atp8b1, Atp8b3, Atp9b, Atpaf2, Atrn, Atrx, Atxn1, Atxn7, Avl9, Avpi1, Awat2, AY074887, Aym1, Azi2, Azin2, B2m, B3galnt1, B3gat1, B3gnt5, B3gnt9, B4galnt4, Babam2, Bace1, Bace2, Bach1, Bad, Bag5, Barx2, Batf3, Bbs12, Bbs4, Bbs5, Bbs9, Bcap29, Bcl2l11, Bcl6b, Bcl7c, Bcl9, Bend6, Bend7, Best2, Best3 (PMID 25560391)
- Bex1, Bglap3, Bhlhe23, Bicd1, Bin1, Birc3, Blmh, Bmal2, Bmi1, Bmp1, Bmp10, Bmp15, Bmp5, Bmp7, Bmp8b, Bnc2, Bnip2, Bola2, Bpgm, Bpifb2, Brap, Brat1, Brca2, Brcc3, Btbd6, Btla, Btrc, Bub1b, Bud31, C1galt1, C1ql1, C1ql3, C1qtnf12, C1s2, C2cd2l, C2cd4b, C2cd5, C8b, C9, Cables1, Cables2, Cabp1, Cabp2, Cacfd1, Cacna1a, Cacna1b, Cacna1c, Cacna1g, Cacna2d1, Cacnb3, Cacnb4, Cacng3, Cad, Cadm1, Calcb, Calcoco2, Calhm6, Caln1, Camk1d, Camk2n1, Camp, Cant1, Capn1, Capn10, Capn15, Capn5, Capns1, Ca10, Ca13, Ca15, Ca2, Ca5a, Casp2, Casq2, Castor2, Catsperb, Cav1, Cbfb, Cblif, Cbln2, Cbln4, Cbx3, Cc2d1a, Ccar1, Dnaaf19, Vma22, Ccdc125, Ccdc136, Ccdc137, Ccdc148, Ccdc174, Ccdc3, Ccdc32, Ccdc33, Ccdc34, Ccdc42, Ccdc7a, Ccdc85b, Ccdc88a, Ccdc92, Cfap184, Ccdc97, Ccer1, Ccin, Cckbr, Ccl11, Ccl17, Ccl19, Ccl24, Ccl27a, Ccnb3, Ccne1, Ccne2, Ccng1, Ccni, Ccnt1, Ccny, Ccpg1, Ccr1, Ccr1l1, Ccr2, Ccr8, Cct8, Cd151, Cd180, Cd1d1, Cd247, Cd24a, Cd274, Cd300c, Cd44, Cd48, Cd59b, Cd63, Cd72, Cd93, Cd96, Cdc27, Cdc37l1, Cdc42, Cdc5l, Cdc73, Cdcp2, Cdh10, Cdh2, Cdh3, Cdh7, Cdh8, Cdk10, Cdk11b (PMID 25560391)
- Cdk17, Cdk20, Cdk5r1, Cdk5r2, Cdkn3, Cdx2, Ceacam12, Ceacam9, Celf2, Celf3, Celf4, Celsr1, Cemip, Cemip2, Cenpk, Cenpp, Cenpq, Cenpt, Cenpx, Cep164, Cep44, Cep72, Cer1, Cers1, Cers6, Ces1d, Ces1e, Ces2a, Ces2g, Cetn3, Cfap100, Cfap210, Cfap69, Cfhr2, Cflar, Cgref1, Chchd3, Chchd5, Chd5, Chd6, Chga, Chil4, Chia1, Chil6, Chml, Chmp3, Chmp5, Chpf2, Chpt1, Chrdl1, Chrm2, Chrm4, Chrna4, Chrne, Chst1, Chst10, Chst15, Chst2, Chst3, Chtf18, Ciao1, Cib1, Cib2, Cimap3, Cirsr, Cited1, CLCA4, Clcc1, Clcn1, Cldn15, Cldn17, Cldn2, Cldn34b2, Cldn4, Cldn5, Clec4a3, Clec4b2, Clec4d, Clec5a, Clec7a, Clic6, Clip1, Clk3, Cln6, Clrn1, Cma2, Cmc2, Cmpk1, Cmtm8, Cmtr2, Cnbd2, Cnfn, Cnga1, Cnih1, Cnih3, Cnih4, Cnmd, Cnnm1, Cnot2, Cnot3, Cnot4, Cnot6, Cnpy2, Cnpy3, Cnst, Cntn1, Cntnap4, Cobll1, Coch, Cog8, Col14a1, Col17a1, Col25a1, Col26a1, Col4a1, Col4a6, Col5a2, Commd2, Commd4, Comp, Copb2, Copg2, Coq6, Corin, Coro1a, Coro1c, Cox10, Cox8c, Cpa3, Cpa5, Cpap, Cpb1, Cpb2, Cpeb1, Cplx1, Cplx2, Cplx4, Cpn2, Cpne4, Cpox, Cps1, Cpsf2, Cpsf4l, Cpt1a, Cpt2, Cpxm1, Creb3, Crebbp, Creg1, Creld1, Crem (PMID 25560391)
- Crhbp, Crhr1, Crhr2, Crisp4, Crispld2, Crkl, Crls1, Crmp1, Crocc, Crp, Crtac1, Crtc2, Crybg3, Crym, Cse1l, Csf1, Csf2, Csf3, Csgalnact2, Csn1s2a, Csn1s2b, Csn2, Csn3, Csnk1g3, Cspg4, Cspp1, Cst7, Cstb, Cstf1, Cstf2, Cstl1, Ctcfl, Ctdsp2, Ctdspl, Ctf1, Ctf2, Ctnnb1, Ctns, Ctr9, Ctsd, Ctsg, Ctsm, Ctsr, Cttn, Ctxn1, Cuta, Cutc, Cwc25, Cwc27, Cwf19l2, Cx3cl1, Cxcl11, Cxcl16, Cxcr1, Cxcr2, Cxcr5, Cxcr6, Cxxc4, Cyb5b, Cyb5r4, Cybb, Cyfip2, Cyld, Cyp11a1, Cyp21a1, Cyp2c37, Cyp2d22, Cyp2d26, Cyp2d37-ps, Cyp2j11, Cyp4a31, Cyp8b1, Cyth2, Cyth4, Dach1, Dapl1, Dazl, Dbndd2, Dbr1, Dbt, Dbx1, Dcaf1, Dcaf11, Dcaf12l1, Dcaf5, Dcbld2, Dcc, Dclk2, Dclre1a, Dclre1b, Dclre1c, Dcp1a, Dcp1b, Dcpp3, Dcst1, Dctn1, Dctn6, Ddah1, Ddc, Ddhd1, Ddi2, Ddit4, Ddx1, Ddx11, Ddx21, Ddx25, Ddx28, Ddx39b, Ddx4, Ddx47, Ddx49, Ddx51, Ddx59, Ddx60, Def6, Defa39, Defb1, Defb10, Defb13, Defb23, Defb25, Defb6, Defb9, Dek, Dennd2b, Dennd2c, Dera, Derl1, Deup1, Dgat1, Dgcr2, Dgcr6, Dhdds, Dhdh, Dhfr, Dhrs3, Dhx15, Dhx30, Dhx32, Dhx38, Dhx9, Dicer1, Dip2b, Dipk1c, Diras1, Dis3l, Disp3, Dixdc1, Dkk2, Dlat (PMID 25560391)
- Dlgap3, Dll1, Dlx2, Dmac1, Dmrtc1b, Dmtf1, Dmwd, Dna2, Dnaaf6, Dnah1, Dnai3, Dnai4, Dnai7, Dnaja1, Dnaja2, Dnaja3, Dnaja4, Dnajb6, Dnajc17, Dnajc18, Dnajc24, Dnajc25, Dnajc5, Dnal1, Dnase1l1, Dnase2b, Dnd1, Dnlz, Dnm1, Dnmt3l, Dnttip2, Dock6, Dock7, Dock8, Dot1l, Dpagt1, Dpcd, Dpep1, Dph2, Dph3, Dph6, Dpp7, Dppa4, Dpyd, Dpys, Dpysl3, Dpysl5, Drosha, Dsc1, Dsc2, Dsg4, Dstn, Dtd1, Dtna, Dus1l, Dus2, Dus3l, Dusp3, Dusp6, Dusp7, Dusp9, Dut, Dvl1, Dydc1, Dync1h1, Dync1i1, Dync2h1, Dync2i1, Dynll2, Dynlt2a1, Dynlt3, Dynlt5, Dyrk1b, Dzip3, E2f2, E2f8, Eaf2, Ear4, Ears2, Ebf2, Ebpl, Ecd, Echdc2, Ecsit, Eda2r, Edem3, Edf1, Edn1, Edrf1, Eea1, Eefsec, Efcab14, Efcab3, Efhc2, Efhd1, Efl1, Efnb1, Eftud2, Egfem1, Egfl7, Ehd3, Ehmt1, Eif1a, Eif2ak2, Eif2s1, Eif2s3x, Eif2s3y, Eif4e1b, Eif4g1, Eif5b, Eipr1, Elf1, Elf2, Elfn1, Elk4, Elmo1, Elmo2, Elmo3, Eloc, Elovl3, Elovl4, Elovl6, Elp2, Elp4, Emb, Emc6, Emc7, Eme1, Emilin3, Eml4, Eml5, Emp2, En1, Enam, Enc1, Endod1, Eng, Enkur, Eno2, Eno4, Enox1, Enpp4, Ensa, Entpd1, Entpd2, Entpd4, Entpd5, Eomes, Epb41l4a, Epc1 (PMID 25560391)
- Epha1, Epha2, Epha4, Epha7, Epha8, Ephb3, Ephb4, Ephb6, Epm2a, Eps8l2, Erap1, Erbb2, Erc1, Ercc3, Ercc6l, Ergic3, Eri3, Erlin1, Ermn, Ermp1, Ero1a, Ero1b, Erp29, Espn, Espnl, Esr2, Esx1, Esyt2, Etfa, Etfbkmt, Ethe1, Etl4, Etnppl, Etv6, Eva1c, Exoc1, Exoc3, Exoc6, Exosc7, Ext1, Eya3, Ezh1, Ezh2, F13b, F5, F7, F9, Fabp2, Fabp4, Fabp7, Fabp9, Fads1, Fahd1, Fam114a1, Siral2, Fam120c, Fam124b, Fam133b, Fam135a, Fam149a, Fam163b, Fam167b, Fam177a, Fam178b, Fam185a, Fam193b, Fam199x, Fam204a, Fam20a, Fam20c, Mims1, Fam219b, Fam228a, Fam3b, Fam50b, Fam53b, Fam72a, Fam98b, Fancd2, Fancg, Far1, Farp2, Farsb, Fastk, Fastkd1, Fat4, Fbxl21, Fbxl3, Fbxl7, Fbxo16, Fbxo21, Fbxo3, Fbxo38, Fbxo43, Fbxw10, Fbxw16, Fbxw20, Fbxw7, Fcmr, Fcrl2, Fcrlb, Fcsk, Fdft1, Fdx2, Fech, Fem1a, Fem1c, Fer, Ferd3l, Fermt1, Fermt3, Fes, Ffar2, Fgd6, Fgf18, Fgf21, Fgf5, Fgfbp1, Fgfr4, Fggy, Fhip2a, Fhl2, Fhl4, Figla, Fip1l1, Fjx1, Fkbp5, Fktn, Flcn, Fmn2, Fmnl2, Fmo3, Fmo4, Fmr1, Fmr1nb, Fn1, Fn3krp, Fnbp1, Fnbp1l, Folh1, Foxd4, Foxe3, Foxi1, Foxj1, Foxj2, Foxl2, Foxp1, Foxred2, Fscn1, Fscn3 (PMID 25560391)
- Fstl1, Fstl4, Fstl5, Fthl17e, Ftl2-ps, Fubp3, Fuca1, Fxn, Fxr2, Fxyd3, Fxyd4, Fxyd6, Fyco1, Rufy3, Fyn, Fzd4, Fzd5, Fzd6, G6pc2, G6pc3, Gabpa, Gabra4, Gabra5, Gabrg1, Gabrr2, Gadd45a, Gadd45b, Gal3st3, Galk2, Galm, Galnt1, Galnt13, Galnt2, Galnt6, Ganab, Gapdh, Gapdhs, Gapt, Garin1b, Garin3, Gas5, Gast, Gata4, Gata6, Gatad2a, Gatb, Gatc, Gatm, Gba2, Gbp2, Gbp6, Gc, Gcc1, Gcfc2, Gcgr, Gclm, Gcsam, Gcsh, Gda, Gdap1l1, Gde1, Gdf10, Gdf15, Gdf7, Gdpd1, Gdpd5, Gem, Gemin5, Gemin6, Gfi1, Gfm2, Gfod2, Gfpt1, Ggps1, Ghr, Gimap3, Gimap7, Ginm1, Gins1, Gja1, Gjb5, Gjd3, Gk2, Gk5, Gkn1, Gkn3, Glb1l2, Glis3, Glmp, Gltp, Gm2a, Gmcl1, Gmip, Gmpr, Gna13, Gng11, Gng12, Gng5, Gngt1, Gnl3l, Gnpat, Gns, Golga1, Golga7, Gon4l, Gorab, Gp1ba, Gp2, Gp5, Gpalpp1, Gpam, Gpbp1, Gpc3, Gpc4, Gpd1, Gpha2, Gpi1, Gpld1, Gpm6a, Gpn2, Gpnmb, Gpr146, Gpr157, Gpr158, Gpr17, Gpr18, Gpr21, Gpr22, Gpr26, Gpr27, Gpr37, Gpr65, Gpr68, Gpr75, Gphr, Gprc5a, Gprc5c, Gprc5d, Gps1, Gpx4, Grap2, Grb2, Greb1, Grem1, Grhl3, Gria2, Grin2a, Grip1, Gripap1, Grk1, Grpel2 (PMID 25560391)
- Gsk3a, Gsk3b, Gstcd, Gstm1, Gstm5, Gstt1, Gstt3, Qtman, Gtf2a1l, Gtpbp10, Guca2a, Gulo, Gzf1, Gzmb, Gzmc, Gzmg, H2ac8, H2aj, H2ap, H2bc13, H2bc26, H2-M1, H2-M10.4, H2-Oa, H3c10, H3c14, H3c15, H3c3, H3c8, H4c3, H4c9, H60a, H6pd, Haao, Hacd3, Hacl1, Hadh, Hadha, Hand2, Hao2, Hap1, Harbi1, Haus4, Hbb-b1, Hbb-bh1, Hbp1, Hbs1l, Hc, Hcar2, Hcls1, Hdac10, Hdac2, Hdac6, Hdac8, Hdgfl1, Hdhd3, Heatr5b, Hectd2, Hectd3, Helz2, Hepacam, Hepacam2, Herc1, Herpud1, Herpud2, Hesx1, Hey1, Hfm1, Hgfac, Hic1, Hic2, Higd1a, Higd1b, Hinfp, Hint1, Hint3, Hipk2, Hirip3, Hjurp, Hk1, Hk2, Hmbox1, Hmbs, Hmcn1, Hmga2, Hmgb1, Hmgb2, Hmgcr, Hmgn5, Hmgxb3, Hmgxb4, Hmox1, Hmox2, Hnrnpa2b1, Hnrnpk, Hnrnpll, Hnrnpr, Hnrnpul1, Hnrnpul2, Homer1, Homez, Hook1, Hormad2, Hoxa1, Hoxaas2, Hoxb1, Hoxb5, Hoxb9, Hoxc12, Hoxc5, Hp, Hpgds, Hprt1, Hrh1, Hs3st6, Hs6st3, Hsd17b7, Hsd3b5, Hsfy2, Hspa13, Hspa8, Htr1a, Hykk, Iba57, Icam1, Ice1, Ice2, Icmt, Id2, Idh3g, Ido1, Ifi44, Ifitm10, Ifitm3, Ifna14, Ifnab, Ifnb1, Ifne, Ifngr1, Ifnk, Ifnlr1, Ift25, Ift56, Ift74, Ift81, Igbp1b, Igdcc4, Igf1, Igf1r, Igf2bp3 (PMID 25560391)
- Igf2r, Igfals, Igfbp2, Igfbp3, Igfbpl1, Igflr1, Igh, Ighmbp2, Igl, Igsf5, Igsf8, Ikbkg, Ikzf3, Il10rb, Il12a, Il15, Il17re, Il18r1, Il20, Il20ra, Il27ra, Il3, Il34, Il36a, Il36g, Il6, Il6ra, Il7r, Il9r, Ildr1, Immt, Inf2, Ing4, Inhba, Ino80c, Ino80e, Inpp1, Ins1, Ins2, Insig2, Ints12, Ints13, Ints6, Ints8, Ints9, Invs, Ipp, Drc10, Iqcj, Iqsec1, Irag2, Irak1bp1, Irf2bp1, Irf9, Irgc, Irgm1, Irx1, Irx2, Isy1, Itga3, Itga4, Itga5, Itga6, Itgb1, Itgb2, Itgb3bp, Itgb6, Itgb7, Itih2, Itm2a, Itpr3, Itprid2, Ivl, Izumo1r, Jade3, Jak2, Jun, Kank2, Kank3, Kansl3, Kap, Kars1, Kat2a, Katnb1, Kbtbd12, Kbtbd2, Kbtbd3, Kcna4, Kcna5, Kcna7, Kcnab1, Kcnab2, Kcnc2, Kcnd3, Kcne2, Kcne4, Kcne5, Kcng3, Kcng4, Kcnh2, Kcnh7, Kcnip1, Kcnip4, Kcnj1, Kcnj9, Kcnk1, Kcnk10, Kcnk12, Kcnk13, Kcnk2, Kcnk4, Kcnk5, Kcnk7, Kcnmb1, Kcnmb2, Kcnn1, Kcnn4, Kcnq2, Kcnrg, Kcp, Kctd10, Kctd11, Kctd13, Kctd20, Kctd4, Kdm1a, Kdm1b, Kdm4b, Kdm5c, Khdrbs1, Kif12, Kif1a, Kif21b, Kif5a, Kitl, Klf13, Klf3, Klf7, Klf8, Klf9, Klhl11, Klhl15, Klhl24, Klhl5, Klhl8, Klk13, Klk1b21, Klk8, Klkb1, Klra1 (PMID 25560391)
- Klra17, Klra2, Klra21, Klra7, Klrb1a, Klrb1b, Klrc3, Klrd1, Kmo, Kmt2b, Kpna3, Krt14, Krt15, Krt39, Krt71, Krt72, Krt80, Krt82, Krt86, Krtap13, Krtap16-1, Krtap19-9b, Krtap21-1, Krtap26-1, Krtap31-1, Krtap4-16, Krtap4-7, Krtap6-2, Krtcap3, Kyat3, Kynu, L2hgdh, L3hypdh, L3mbtl4, Lacc1, Lag3, Lama2, Lama4, Lamb2, Lamb3, Lamtor5, Larp7, Lasp1, Lbr, Lcat, Lce1a1, Lce1f, Lce1h, Lce1m, Lce3c, Lcn5, Lcor, Ldlr, Ldlrap1, Leo1, Leprot, Letm2, Lfng, Lgals3, Lgals8, Lgalsl, Lgi3, Lgsn, Lhfpl1, Lhfpl6, Lhx2, Lhx4, Lhx6, Lifr, Lig1, Lilrb4b, Lim2, Limch1, Lin54, Lin7a, Lingo2, Lins1, Lipa, Liph, Lipm, Lmcd1, Lmf1, Lmf2, Lmo1, Lmo3, Lmx1a, Lnpep, Lnpk, Lnx1, Lonrf2, Lonrf3, Loricrin, Loxl2, Lpar6, Lpcat1, Lpcat2, Lpcat2b, Lpxn, Lrat, Lratd1, Lrfn2, Lrif1, Lrit1, Lrit2, Lrp12, Lrp4, Lrpap1, Lrrc1, Lrrc15, Lrrc42, Lrrc43, Lrrc45, Lrrc52, Lrrc72, Lrrc74b, Lrrc8c, Lrrfip2, Lrrn1, Lrrn4cl, Lrsam1, Lrtm2, Lsm3, Lsm5, Lsp1, Lss, Ltbp1, Ltf, Ly6i, Ly75, Ly9, Lypd6b, Lypla2, Lyrm7, Lyrm9, Lyset, Lysmd1, Lyz1, Lztfl1, Lztr1, Lzts1, Mab21l2, Macrod2, Maf, Mafb, Magea2, Mageb1, Mageb5, Magee1, Magee2, Magel2 (PMID 25560391)
- Magi2, Mak, Mal2, Maml3, Man1a, Man2a1, Man2a2, Man2b1, Manea, Maneal, Map1b, Map2k4, Map2k7, Map3k11, Map3k12, Map3k13, Map3k4, Map4, Map7d1, Mapk15, Mapk6, Mapk8ip1, Mapk9, Mapkapk3, Marchf11, Marchf9, Marcks, Marf1, Mark1, Mars1, Mars2, Matk, Matn4, Mb21d2, Mbd2, Mbnl1, Mbp, Mc2r, Mcam, Mcemp1, Mcm3ap, Mcoln2, Mcph1, Mctp2, Mcts1, Mdfic, Me3, Med15, Med16, Med29, Med30, Med6, Med7, Med8, Mef2c, Mef2d, Megf6, Meikin, Men1, Meox2, Mep1a, Mesd, Mesp1, Mest, Mettl14, Mettl21a, Mettl23, Mettl4, Mettl9, Mfap1a, Mff, Slc75a1, Mfsd11, Slc72a1, Mfsd2b, Mfsd6, Mfsd6l, Slc67a2, Mgat1, Mgll, Mgme1, Mgmt, Mgst1, Micos10, Mid2, Midn, Mier2, Mier3, Mink1, Miox, Mixl1, Mki67, Mkrn1, Mkrn3, Mlf1, Mllt3, Mmd, Mmel1, Mmgt2, Mmp2, Mmp21, Mmp25, Mmp27, Mmp7, Mmp8, Mms19, Mnat1, Moap1, Mon2, Morc2a, Morc3, Morf4l1, Morf4l2, Mospd1, Mpc2, Mplkip, Mppe1, Mrc2, Mrgpra1, Mrgpra3, Mrgprd, Mrgpre, Mri1, Mrpl11, Mrpl22, Mrpl46, Mrpl50, Mrps11, Mrps18a, Mrps18c, Mrps27, Mrps30, Mrps31, Mrps33, Kdg4, Mrps9, Mrtfa, Ms4a2, Msantd2, Msgn1, Msmo1, Msr1, Msra, Msx3, Mta1, Mtarc1, Mtcl1, Mterf3, Mterf4, Mtfr1l (PMID 25560391)
- Mtmr14, Mtmr9, Mto1, Mtor, Mtus1, Mtus2, Muc19, Muc5b, Mucl3, Mug2, Mup20, Mvd, Mvp, Mx1, Mxd3, Mxi1, Mybpc2, Mybphl, Myc, Mycl, Myct1, Mydgf, Myh1, Myh8, Myo1g, Myo3a, Myo3b, Myo5a, Myo5c, Myod1, Myom2, Myot, Myoz2, Myt1, Mzb1, Mzf1, N4bp2l1, Hemk2, Naa20, Nab1, Naca, Nacc2, Naip1, Nampt, Nap1l5, Napb, Napg, Nars2, Nat8f3, Nat8l, Nav1, Nav2, Nbl1, Ncapg2, Ncaph, Nck2, Nckap5l, Nckipsd, Ncoa4, Ncoa5, Ncoa6, Ncor1, Ncor2, Ndc1, Ndel1, Ndfip2, Ndn, Ndst3, Ndufa6, Ndufaf7, Ndufb11, Ndufb3, Ndufb7, Ndufb9, Ndufs1, Ndufs4, Ndufs5, Necab1, Necap1, Nectin4, Nefm, Nek1, Nek2, Nek3, Nek5, Nell2, Nemf, Neurl1a, Neurod2, Neurod4, Neurod6, Nexmif, Nfe2l3, Nfia, Nfic, Nfkbiz, Nfs1, Nfya, Nfyc, Ngef, Nherf4, Nhlrc2, Nhsl1, Nid2, Nif3l1, Nip7, Nisch, Nit1, Nit2, Nkapl, Nkd2, Nkiras1, Nkx1-2, Nkx2-2, Nkx2-5, Nlgn1, Nlrp1a, Nlrp4a, Nlrp4f, Nlrx1, Nme1, Nme2, Nme7, Nmnat1, Nmnat2, Nmt2, Nnt, Nod1, Nodal, Nol4, Nolc1, Nono, Notch1, Notch4, Nox1, Noxa1, Npas1, Npas3, Npc1, Npc1l1, Npc2, Npepps, Nphp3, Npr3, Npsr1, Nptx2, Npvf, Npy, Npy6r, Nr1d2 (PMID 25560391)
- Nr2c1, Nr2c2ap, Nrcam, Nrf1, Nrg1, Nrip1, Nrp2, Nrsn2, Nrxn2, Nrxn3, Nsg2, Nsmaf, Nsrp1, Nsun3, Nt5c, Nt5c3b, Ntrk2, Ntrk3, Nuak1, Nubp2, Nudt10, Nudt11, Nudt13, Nudt14, Nudt16l1, Nudt19, Nudt7, Nudt9, Nup133, Nup37, Nup42, Nup58, Nup88, Nxph1, Nxt2, Nyap1, Oard1, Oat, Oaz1, Obp1a, Ocstamp, Ogfr, Oit3, Olah, Olfm1, Olfm3, Olfml2b, Olfml3, Olfr900, Olig1, Olr1, Oma1, Omg, Onecut3, Opa3, Opalin, Oprl1, Or10a3, Or10a5, Or10aa1, Or10ag52, Or10ag56, Or10ag59, Or10ak11, Or10ak16, Or10ak7, Or10al2, Or10al4, Or10c1, Or10d1, Or10d1b, Or10d4c, Or10d5j, Or10g1, Or10j5, Or10n1, Or10v1, Or10v5, Or11g7, Or11h6, Or11q2, Or12d16-ps1, Or12e1, Or12j3, Or12k5, Or13a1, Or13a17, Or13a19, Or13a20, Or13a21, Or13a25, Or13c25, Or13c7, Or13c7b, Or13c7c, Or13c7d, Or14a257, Or14c43, Or14c44, Or14c46, Or14j5, Or1ad1, Or1e16, Or1e19, Or1e1f, Or1e29, Or1e32, Or1e34, Or1e35, Or1j1, Or1j10, Or1j11, Or1j13, Or1j14, Or1n2, Or2a14, Or2a25, Or2a7, Or2ad1, Or2ag1, Or2ag18, Or2ag2, Or2ag2b, Or2aj5, Or2ak4, Or2av9, Or2b28, Or2b7, Or2i1, Or2j3, Or2k2, Or2m13, Or2n1, Or2n1b, Or2n1d, Or2r2, Or2t1, Or2t29, Or2t6, Or2v2, Or2w2, Or2w4, Or2w6, Or2y16, Or2y17, Or2y1d, Or2y1g, Or2y8, Or3a1, Or3a10 (PMID 25560391)
- Or3a1c, Or3a4, Or4a15, Or4a2, Or4a47, Or4a74, Or4a79, Or4b1, Or4c1, Or4c10, Or4c103, Or4c105, Or4c106, Or4c107, Or4c108, Or4c112, Or4c116, Or4c121, Or4c122, Or4c127, Or4c3d, Or4d10c, Or4e5, Or4f47, Or4f54, Or4f58, Or4f60, Or4f61, Or4k15, Or4k15b, Or4k35, Or4k42, Or4k47, Or4k48, Or4k6, Or4k77, Or4n4b, Or4n5, Or4p22, Or4p7, Or4p8, Or4x11, Or4x6, Or51a10, Or51a25, Or51a43, Or51a6, Or51a8, Or51aa5, Or51ai2, Or51b4, Or51b6b, Or51e1, Or51f1, Or51f2, Or51f5, Or51h5, Or51q1c, Or51r1, Or51v8, Or52a5b, Or52b2, Or52b3, Or52b4, Or52e19b, Or52e5, Or52e7, Or52i2, Or52l1, Or52n2, Or52n3, Or52n4b, Or52s6, Or52u1, Or52w1, Or52x1, Or56a3b, Or56b1b, Or5ac17, Or5ac21, Or5ac22, Or5ac23, Or5ac24, Or5ac25, Or5ae2, Or5al5, Or5al6, Or5an11, Or5aq1, Or5au1, Or5b101, Or5b107, Or5b108, Or5b109, Or5b111, Or5b112, Or5b118, Or5b120, Or5b121, Or5b122, Or5b123, Or5b21, Or5b3, Or5b98, Or5bw2, Or5d35, Or5d37, Or5d38, Or5d39, Or5d41, Or5d43, Or5e1, Or5g29, Or5h23, Or5h24-ps1, Or5k1, Or5k14, Or5k15, Or5l14, Or5m9b, Or5p1, Or5p52, Or5p58, Or5p59, Or5p6, Or5p60, Or5p61, Or5p62, Or5p64, Or5p67, Or5p76, Or5p79, Or5w13, Or5w16, Or5w17, Or5w22, Or5w8, Or6b2b, Or6b6, Or6b9, Or6c201, Or6c202, Or6c208, Or6c210, Or6c214, Or6c219, Or6c3, Or6c33, Or6c35, Or6c5 (PMID 25560391)
- Or6c5c, Or6c70, Or6c76, Or6f2, Or6k2, Or6n1, Or6z5, Or6z6, Or7a35, Or7a37, Or7a41, Or7d10, Or7d11, Or7d9, Or7g19, Or7g25, Or7g32, Or7g35, Or7h8, Or8a1b, Or8b101, Or8b1c, Or8b1d, Or8b3, Or8b37, Or8b42, Or8b43, Or8b46, Or8b49, Or8b9, Or8c17, Or8c20, Or8c9, Or8d1, Or8d23, Or8d6, Or8g2, Or8g20, Or8g24, Or8g2b, Or8g30, Or8g33, Or8g34, Or8g4, Or8h10, Or8h9, Or8k1, Or8k20, Or8k24, Or8k25, Or8k32, Or8k40, Or8s16, Or8s2, Or8u9, Or9m1, Or9q1, Or9r7, Or9s13, Orai1, Orc3, Ormdl2, Osbpl11, Osbpl6, Osbpl9, Oser1, Osgepl1, Ostf1, Otof, Otor, Otos, Otulin, Oxnad1, Oxr1, P2rx2, P2rx7, P2ry14, P2ry6, P4ha2, Pabir1, Pabpn1, Pabpn1l, Pacsin2, Padi2, Pafah1b1, Pah, Pakap, Palb2, Palm, Palmd, Pals1, Pam, Pank1, Pank2, Panx1, Panx2, Papss1, Paqr6, Paqr8, Paqr9, Park7, Parl, Parp1, Parp10, Parp12, Parp8, Patl2, Pax3, Pax6, Pbld2, Pbrm1, Pbx2, Pcbd1, Pcbp1, Pcbp3, Pcca, Pcdh11x, Pcdh19, Pcdh8, Pcdhb11, Pcdhb14, Pcdhb3, Pcdhb8, Pcdhga3, Pcf11, Pcgf3, Pcgf5, Pcif1, Pcmtd2, Pcnp, Pcolce2, Pctp, Pcyt1b, Pcyt2, Pdcd11, Pdcd6ip, Pdcd7, Pde10a, Pde1b, Pde3b, Pde4b, Pde4dip, Pde6d, Pde6g, Pde7a, Pdgfd, Pdgfrl, Pdha1, Pdhx, Pdia4 (PMID 25560391)
- Pdia5, Pdk2, Pdlim2, Pdlim4, Pdpn, Pdx1, Pdzd11, Pdzd4, Pdzd8, Pea15a, Peak1, Pear1, Pebp4, Peg10, Peg3, Peli2, Penk, Pepd, Per1, Pex1, Pex12, Pex13, Pex26, Pfas, Pfkfb2, Pfkfb4, Pfkl, Pfkm, Pepf, Pgam1, Pgc, Pgghg, Pggt1b, Pgls, Pglyrp4, Pgs1, Phactr4, Phax, Phc1, Phc2, Phf12, Phf13, Phf20, Phf21a, Phf6, Phka2, Phkg2, Phlpp2, Phtf1, Phxr4, Pi16, Pias3, Pidd1, Pigc, Pigk, Pigo, Pigv, Pik3c2a, Pik3c2g, Pik3ca, Pik3ip1, Pim1, Pirt, Pitrm1, Pkhd1l1, Pkib, Pkn1, Pkn2, Pknox1, Pknox2, Pkp2, Pkp3, Pkp4, Pla2g15, Pla2g2f, Pla2g4a, Plaat1, Plaat3, Plat, Plau, Plbd1, Plcd3, Plch1, Plcl2, Plcxd1, Plcz1, Plec, Plek2, Plekha2, Plekhb1, Plekhf1, Plekhf2, Plekhg2, Plekhh2, Plin2, Plk1, Plk2, Plk5, Plod1, Plpp1, Plppr1, Plppr5, Plrg1, Plscr3, Plscr4, Plxdc1, Plxdc2, Plxna4, Plxnb2, Plxnd1, Pmfbp1, Pms1, Pmvk, Pnma2, Pnpla6, Poc1a, Pof1b, Pole, Polh, Poln, Polr1a, Polr1b, Polr1f, Polr2j, Polr2k, Polr3c, Polr3e, Polr3f, Polr3k, Pop7, Ankrd69, Pou1f1, Pou2f2, Pou3f1, Pou3f2, Ppa1, Ppat, Ppcdc, Ppfibp2, Ppia, Ppih, Ppil3, Ppil4, Ppm1j, Ppp1ca, Ppp1cc, Ppp1r12a, Ppp1r16b, Ppp1r37, Ppp1r3b (PMID 25560391)
- Ppp1r3c, Ppp1r42, Ppp1r9b, Ppp2r2b, Ppp2r2c, Ppp2r5b, Ppp3cb, Ppp3r2, Ppp4r1, Npy4r, Pradc1, Prdx6b, Prelid1, Prkaa1, Prkaa2, Prkaca, Prkacb, Prkcb, Prkcz, Prkd3, Prkg1, Prl3a1, Prl4a1, Prl7a1, Prl8a8, Prmt3, Prnp, Pros1, Proser1, Proser2, Prps1, Prr11, Prr14, Prr27, Prr3, Prrc1, Prrc2b, Prss2, Prss22, Prss23, Prss27, Prss29, Prss34, Prss43, Prss50, Prtn3, Psd4, Psen2, Psenen, Psg17, Psip1, Psma5, Psma6, Psmc3, Psmc3ip, Psmc5, Psmc6, Psmd1, Psmd13, Psmd5, Psme1, Psme3ip1, Psmg1, Psmg3, Psrc1, Ptcd3, Ptchd1, Ptchd3, Pter, Ptgdr2, Ptger2, Ptges2, Ptgr1, Ptgr3, Pth2, Pth2r, Ptk2b, Ptov1, Ptp4a2, Ptpn11, Ptpn21, Ptpn3, Ptpn4, Ptpn9, Ptprb, Ptprc, Ptprd, Ptprn, Ptprt, Ptprv, Ptx3, Pum1, Pwp2, Pxdn, Pxmp2, Pycr2, Pygb, Pygm, Qrfp, Qrsl1, R3hdm1, R3hdm2, Rab10, Rab11b, Rab11fip1, Rab12, Rab14, Rab18, Rab1b, Rab30, Rab34, Rab35, Rab36, Rab38, Rab43, Rab44, Rab6a, Rabep1, Rabif, Rabl3, Rabl6, Rack1, Rad17, Rad18, Rad21, Rad23a, Rad51d, Radil, Raf1, Rai2, Ralbp1, Raly, Ranbp1, Ranbp10, Ranbp17, Rangrf, Rap1a, Rap1gds1, Rapgef3, Rara, Rarres2, Rars1, Rars2, Rasa4, Rasd1, Rasgrf2, Rassf2, Rbak, Rbl2, Rbm10 (PMID 25560391)
- Rbm11, Rbm18, Rbm25, Rbm27, Rbm3, Rbm38, Rbm48, Rbm4b, Rbm5, Rbm7, Rbm8a, Rbmx2, Rbmxl1, Rbp2, Rbpjl, Rcan3, Rcc2, Rcl1, Rcsd1, Rdh10, Rdh12, Rdh19, Recql, Recql4, Reg3d, Reg3g, Rem1, Reps1, Reps2, Retn, Retreg3, Retsat, Rev1, Rev3l, Rexo2, Rfc4, Rfng, 4930563M21Rik, Rft1, Rfx3, Rfx6, Rfxap, Rgl2, Rgp1, Rgs1, Rgs11, Rgs20, Rgs3, Rgs4, Rgs8, Rhbdd2, Rhbdd3, Rhbdf2, Rho, Rhob, Rhobtb2, Rhot2, Rhou, Rhox11, Rhox3a, Rhox4d, Rhox9, Ribc1, Ric1, Rida, Rif1, Riiad1, Rilpl2, Rims4, Rint1, Riok1, Ripor1, Ripply3, Rlbp1, Rln1, Rmdn2, Rmnd5b, Rnase2b, Rnaseh2c, Rnasel, Rnf121, Rnf128, Rnf130, Rnf138, Rnf141, Rnf145, Rnf146, Rnf181, Rnf182, Rnf2, Rnf20, Rnf220, Rnf26, Rnf32, Rnf44, Rnf7, Rnf8, Rnft1, Rngtt, Rnls, Rnmt, Rnpc3, Romo1, Ror2, Rora, Rpe65, Rph3a, Rpl12, Rpl19, Rpl22, Rpl23a, Rpl24, Rpl29, Rpl3, Rpl31, Rpl39l, Rpl5, Rpl7, Rplp1, Rpp25, Rpp40, Rprml, Rps10, Rps12, Rps15, Rps17, Rps18, Rps19bp1, Rps23, Rps24, Rps3a1, Rps4x, Rps6ka1, Rptor, Rreb1, Rsl1, Rsl1d1, Rsph3a, Rtcb, Rtf1, Rtl5, Rtl8b, Rtl8c, Rtn3, Rtn4, Rtp4, Ruvbl2, Rxra, Rxrg, S100a10, S100a14 (PMID 25560391)
- S100a3, S100a7a, S100pbp, S1pr3, Saa2, Sacm1l, Safb2, Sall1, Samd12, Samd9l, Samt4, Sap30l, Sarnp, Sars1, Sash1, Satb1, Saysd1, Sbpl, Sbsn, Scaf11, Scaf4, Scai, Scamp4, Scara3, Scara5, Scarb1, Scarb2, Sccpdh, Scfd1, Scg3, Scin, Sclt1, Scly, Scn3a, Scn4b, Scn9a, Scrn2, Scrn3, Scrt1, Sctr, Sdc3, Sdcbp, Sdcbp2, Sde2, Sdhb, Sdk1, Sdk2, Sdr16c5, Sec11a, Sec14l1, Sec14l4, Sec23a, Sec61g, Sec62, Sec63, Secisbp2l, Sel1l, Selenof, Selenoi, Selenoo, Selenos, Selenow, Selplg, Sem1, Sema3b, Sema3d, Sema3e, Sema3f, Septin1, Septin4, Septin6, Serf1, Sergef, Serinc3, Serpina1a, Serpina3b, Serpina3m, Serpina3n, Serpina7, Serpinb10, Serpinb11, Serpinb6b, Serpinb7, Serpinb9d, Serpinb9g, Serpind1, Serpine1, Serpinf2, Serpinh1, Serpini1, Sertad3, Sertad4, Sesn2, Sesn3, Setd3, Sez6l, Sf1, Sfpq, Sfrp2, Sfrp5, Sfswap, Sft2d2, Sfxn1, Sfxn5, Sgce, Sgcz, Sgip1, SGO2, Sgpl1, Sgpp1, Sgsm1, Sh2d1b2, Sh2d3c, Sh3bgrl, Sh3bgrl3, Sh3bp5, Sh3bp5l, Sh3kbp1, Sh3rf3, Sh3tc2, Shank3, Sharpin, She, Shh, Shisa5, Shisal2b, Shmt1, Shtn1, Sidt1, Sik3, Sil1, Sirt1, Sirt3, Skic8, Skint3, Skp2, Sla, Slamf1, Slc10a4, Slc10a7, Slc13a2, Slc13a3, Slc16a1, Slc16a10, Slc16a12, Slc16a6, Slc16a7, Slc17a5, Slc17a6, Slc1a2 (PMID 25560391)
- Slc1a3, Slc1a4, Slc20a1, Slc20a2, Slc22a12, Slc67a1, Slc22a3, Slc22a6, Slc22a7, Slc23a2, Slc25a1, Slc25a17, Slc25a24, Slc25a28, Slc25a29, Slc25a30, Slc25a31, Slc25a34, Slc25a37, Slc25a44, Slc25a46, Slc25a5, Slc26a11, Slc27a4, Slc27a6, Slc29a1, Slc2a10, Slc2a13, Slc30a1, Slc30a5, Slc30a6, Slc31a1, Slc35a5, Slc35b4, Slc35f1, Slc36a3, Slc36a4, Slc37a4, Slc38a11, Slc38a3, Slc38a6, Slc38a9, Slc39a11, Slc39a14, Slc39a8, Slc44a3, Slc44a4, Slc45a1, Slc45a3, Slc46a1, Slc46a3, Slc4a1ap, Slc51b, Slc5a1, Slc5a4b, Slc5a7, Slc66a2, Slc66a3, Slc6a1, Slc6a11, Slc6a12, Slc6a14, Slc6a15, Slc6a18, Slc6a2, Slc6a9, Slc7a2, Slc7a5, Slc7a7, Slc9a2, Slc9a6, Slc9a9, Slco1a5, Slco2a1, Slco4a1, Slco6b1, Slfn10, Slfn4, Slfnl1, Slit1, Slit2, Slitrk4, Slitrk6, Slk, Slpi, Slx9, Smad1, Smad2, Smad3, Smad5, Smad6, Smarcb1, Smc1b, Smchd1, Smco4, Smoc1, Smr2, Snap29, Snapc3, Snapc4, Snip1, Snn, Snrnp25, Snrnp35, Snrpa, Snrpb2, Snrpc, Snrpf, Snta1, Snu13, Snx1, Snx13, Snx14, Snx18, Snx2, Snx20, Snx29, Snx31, Socs1, Socs2, Socs6, Sorcs1, Sox1, Sox11, Sox15, Sox4, Sox5, Sox8, Sp6, Spaca7, Spag11a, Spag16, Spag5, Spag6, Spart, Spata17, Spata22, Spata25, Spata32, Spatc1l, Spcs1, Spdef, Spdye4a, Specc1l, Spesp1, Spin2c, Spink1, Spink10, Spink14, Spink8 (PMID 25560391)
- Spint2, Spock2, Spp2, Spr, Spred1, Sprn, Sprr2d, Sprr2g, Sprr2j-ps, Sprr3, Spryd3, Spsb4, Sptbn4, Sptlc3, Sptssa, Sptssb, Spty2d1, Sqor, Sra1, Srbd1, Srd5a1, Srp9, Srpk2, Srr, Srrm2, Srsf7, Ss18l2, Ssc5d, Ssh2, Sstr1, St6gal1, St8sia2, St8sia4, Stam, Stambp, Stap1, Stard13, Stard3nl, Stard5, Stard8, Stat4, Stau1, Stc1, Steap1, Stfa3, Stil, Stim1, Sting1, Stip1, Stk26, Stk32a, Stk35, Stmn4, Strap, Strip2, Strn, Stx16, Stxbp4, Suclg2, Sucnr1, Sulf2, Supt7l, Susd4, Susd6, Suv39h1, Suv39h2, Sv2b, Sva, Sval3, Svs3a, Sybu, Syn2, Synb, Syne2, Syne3, Syne4, Syngr1, Syngr3, Synj2, Synrg, Syp, Sys1, Syt10, Syt12, Syt14, Syt16, Syt4, Syt7, Syt8, Taar7d, Taar7e, Taar8b, Tab2, Taf12, Taf3, Tafa2, Tamm41, Taok1, Tap1, Tas2r109, Tas2r115, Tas2r117, Tas2r118, Tas2r121, Tas2r125, Tas2r126, Tbc1d10b, Tbc1d14, Tbc1d19, Tbc1d22a, Tbc1d2b, Tbc1d7, Tbck, Tbl2, Tbp, Tbrg1, Tbx1, Tbx18, Tbx3, Tbx5, Tcaim, Tcea1, Tceal1, Tceal5, Tceanc, Tcerg1l, Tcf20, Tcf3, Tcf4, Tchhl1, Tcl1, Tcl1b2, Tcl1b3, Tcte2, Tctn1, Tdo2, Tdrd1, Tec, Tenm2, Tenm4, Tent5c, Terf2ip, Tex10, Tex11, Tex18, Tex22, Tex29, Tfap2a, Tfap2b, Tfb1m (PMID 25560391)
- Tfec, Tgfb1, Tgfb1i1, Tgif2lx1, Tgm1, Tgm4, Tgm5, Tgtp2, Themis, Thg1l, Thnsl1, Thoc3, Thrap3, Thsd4, Thsd7b, Tial1, Tiam1, Tiam2, Ticrr, Tifa, Tigd5, Timd4, Timm17b, Timm23, Timm9, Tinf2, Tjap1, Tjp1, Tjp3, Tk1, Tktl2, Tlk1, Tlk2, Tll2, Tln1, Tln2, Tlnrd1, Tlr11, Tlr12, Tlr2, Tlr5, Tlr7, Tlr9, Tlx1, Tm2d2, Tm6sf1, Tm6sf2, Tm9sf2, Tmc2, Tmcc2, Tmco1, Tmco5a, Tmco5b, Tmed5, Tmem101, Slc38a12, Tmem121, Tmem126b, Tmem129, Tmem135, Tmem150a, Tmem150c, Tmem160, Tmem168, Tmem17, Tmem176b, Tmem18, Tmem198, Tmem208, Tmem209, Tmem239, Gprasp3, Tmem245, Tmem252, Tmem255a, Tmem258, Tmem263, Tmem33, Tmem35a, Tmem39a, Tmem45a2, Tmem45b, Tmem59, Tmem62, Tmem63a, Tmem64, Tmem70, Tmem74, Tmem86a, Tmem87a, Tmem88, Tmem98, Tmod1, Tmod3, Tmprss11b, Tmprss11d, Tmprss13, Tmprss5, Tmprss7, Tmprss9, Tmt1a2, Tmtc2, Tmtc4, Tmx1, Tmx3, Tnc, Tnf, Tnfrsf11a, Tnfrsf13b, Tnfrsf1b, Tnfrsf23, Tnfsf9, Tnmd, Tns1, Tob2, Togaram1, Tollip, Tom1, Tomm40, Tomm70a, Tonsl, Top2b, Tor3a, Tpbg, Tpd52, Tph2, Tpp1, Tppp3, Tpr, Tpt1, Traf1, Traf3, Traf3ip2, Traf5, Traf6, Trak1, Tram1l1, Trappc11, Trappc12, Trappc13, Trappc4, Trib1, Trib2, Trim14, Trim16, Trim2, Trim3, Trim32, Trim34a, Trim40 (PMID 25560391)
- Trim41, Trim42, Trim45, Trim59, Trim8, Trip12, Trip13, Trmt112, Trmt1l, Trnp1, Tro, Trp53, Trp53bp1, Trp53bp2, Trp53i11, Trp53inp1, Trpc4ap, Trpm3, Trpm5, Trpm6, Trub2, Try4, Tsacc, Tsc22d4, Tshz1, Tsku, Tspan1, Tspan14, Tspan3, Tspan32, Tspan7, Tspyl3, Tsr3, Tssk1, Tssk5, Tstd2, Tsx, Ttc13, Ttc23, Ttc3, Ttc34, Ttc38, Ttc4, Ttc7, Ttc9c, Ttf1, Tti2, Ttll3, Ttpa, Ttr, Tuba1b, Tuba3a, Tubb2b, Tubb4b, Tubd1, Tubgcp3, Tut4, Tvp23a, Twist1, Twnk, Txlng, Txndc17, Txndc8, Txndc9, Txnl1, Tymp, Tyr, Tyw5, U2af2, Uba1, Uba7, Ubd, Ube2g1, Ube2j2, Ube2l3, Ube2o, Ube2q2, Ube2t, Ube3b, Ube3d, Ubiad1, Ubn1, Ubqln1, Ubqln2, Ubr3, Ubtd1, Ubtf, Ubxn2a, Uchl3, Ucn, Ucn3, Ugp2, Ugt1a1, Unc13b, Unc45a, Unc5cl, Unc5d, Uox, Uqcc3, Uri1, Urod, Ush2a, Usp12, Usp17ld, Usp34, Usp39, Usp4, Usp44, Usp47, Utp14b, Utp23, Utp4, Utrn, Uts2b, Uty, Vamp4, Vapb, Vars2, Vav1, Vcp, Vcpkmt, Vdr, Vgf, Vgll2, Vim, Vip, Vkorc1, Vma21, Vmn1r13, Vmn1r14, Vmn1r172, Vmn1r179, Vmn1r180, Vmn1r19, Vmn1r195, Vmn1r200, Vmn1r202, Vmn1r205, Vmn1r21, Vmn1r213, Vmn1r22, Vmn1r225, Vmn1r237, Vmn1r24, Vmn1r26, Vmn1r33, Vmn1r4, Vmn1r44, Vmn1r5, Vmn1r63 (PMID 25560391)
- Vmn1r64, Vmn1r70, Vmn1r71, Vmn1r73, Vmn1r8, Vmn1r81, Vmn1r84, Vmn1r85, Vmn1r-ps103, Vmn2r1, Vmn2r37, Vmn2r42, Vmn2r66, Vmo1, Vmp1, Vps16, Vps26c, Vps37a, Vps37b, Vstm2a, Vta1, Vti1b, Vtn, Vwa2, Vwa5a, Vwc2, Wap, Wars2, Was, Wasf1, Washc3, Wasl, Wbp2nl, Wdfy3, Wdhd1, Wdr12, Wdr13, Wdr20, Wdr26, Wdr31, Wdr33, Wdr4, Wdr46, Wdr5, Wdr5b, Wdr76, Wdr93, Wee2, Wfdc16, Wfdc2, Wfdc5, Wif1, Wnt1, Wnt9a, Wnt9b, Wrnip1, Wsb2, Wscd1, Xaf1, Xbp1, Xiap, Xk, Xkrx, Xlr5c, Xpnpep2, Xrcc6, Xrn2, Xxylt1, Yae1d1, Yars1, Ybey, Yipf2, Ykt6, Ylpm1, Yod1, Ypel2, Ypel5, Ythdc1, Ythdf1, Ythdf3, Ywhag, Ywhaq, Ywhaz, Zbbx, Zbtb1, Zbtb14, Zbtb17, Zbtb18, Zbtb2, Zbtb24, Zbtb37, Zbtb39, Zbtb40, Zbtb7b, Zbtb8a, Zbtb8os, Zc3h10, Zc3h12d, Zc3h18, Zc3h4, Zcchc12, Zdhhc12, Zdhhc13, Zdhhc15, Zfand6, Zfp113, Zfp13, Zfp148, Zfp184, Zfp202, Zfp212, Zfp219, Zfp248, Zfp27, Zfp276, Zfp280d, Zfp281, Zfp286, Zfp3, Zfp30, Zfp326, Zfp334, Zfp335, Zfp354a, Zfp354c, Zfp385c, Zfp426, Zfp428, Zfp446, Zfp454, Zfp459, Zfp523, Zfp53, Zfp532, Zfp593, Zfp60, Zfp605, Zfp608, Zfp62, Zfp638, Zfp646, Zfp647, Zfp653, Zfp658, Zfp663, Zfp668, Zfp764, Zfp768, Zfp787, Zfp830 (PMID 25560391)
- Zfp874b, Zfp90, Zfp938, Zfp941, Zfp944, Zfp946, Zfp952, Zfyve16, Zfyve19, Zfyve26, Zfyve28, Zic1, Zic3, Zkscan6, Znhit1, Znhit3, Zp1, Zp2, Zp3r, Zpbp2, Zranb2, Zscan2, Zscan20, Zscan26, Zswim6, Zwint (PMID 25560391)
- Ago3, Bloodlinc, Btbd1, Caskin2, Ccdc177, Ckmt1, Col13a1, Grik5, Gstt2, Nacad, Prune2, Rin1, Sbk1, Snx9 (PMID 28495853)

Vehicle Emissions results in increased methylation of gene:
- Aagab, Aar2, Aars1, Aars2, Aasdh, Aass, Abca1, Abca6, Abca8a, Abcc1, Abcc10, Abcc2, Abcg3, Abi2, Ablim1, Ablim2, Abraxas1, Abt1, Acadl, Acads, Acd, Acer2, Acin1, Acot13, Acox3, Acoxl, Acr, Acsbg2, Acsm4, Acss1, Acta1, Actbl2, Actc1, Actl6a, Actr3b, Actr5, Adam10, Adam2, Adam20, Adam23, Adam24, Adam26b, Adam30, Adam6b, Adamdec1, Adamts1, Adamtsl4, Adck2, Adgrv1, Adh1, Adk, Adora1, Adora2b, Adra1d, Adrm1, Afap1l2, Aff2, Aga, Ago3, Agpat3, Ahcy, Ahcyl1, Ahdc1, Ahnak, Ahr, Ahsg, Aifm2, Aifm3, Aig1, Aim2, Airn, Akap1, Akap12, Akip1, Akirin1, Akirin2, Akr1c12, Akr1cl, Akt1, Akt2, Akt3, Aldh1a2, Aldh3a2, Aldh7a1, Aldoa, Alg5, Alms1, Als2cl, Alyref, Ambp, Amd2, Amdhd2, Amigo2, Ang4, Angptl3, Angptl7, Ank, Ankfy1, Ankib1, Ankra2, Ankrd13c, Ankrd17, Ankrd22, Ankrd34c, Ankrd7, Ano7, Anxa13, Anxa8, Aoc1l3, Aox2, Aox3, Ap1s3, Ap2b1, Ap5z1, Apbb1ip, Api5, Aplf, Apmap, Apobr, Apoh, Apol7a, Apool, Appl1, Appl2, Aqp7, Arap1, Arel1, Arf1, Arf6, Arfgap3, Arhgap25, Arhgap27, Arhgap30, Arhgap44, Arhgap5, Arhgap9, Arhgef10l, Arhgef37, Arhgef38, Arhgef40, Arid3c, Arid4b, Arid5b, Arl1, Arl11, Arl14, Arl15, Arl16, Arl2bp, Arl4c (PMID 25560391)
